Organism: Bacillus thuringiensis subsp. konkukian (strain 97-27)

Sub-pathway: AMP from ADP
Step 1 of 1: Adenylate kinase, gene adk (BT9727_0127), UniProt Q6HPN7, EC 2.7.4.3
  AMP + ATP = 2 ADP [RHEA:12973]
  Location: Cytoplasm
  Function: Catalyzes the reversible transfer of the terminal phosphate group between ATP and AMP. Plays an important role in cellular energy homeostasis and in adenine nucleotide metabolism.
  Evidence for the pathway: by sequence model

Sub-pathway: AMP from adenine
Step 1 of 1: Adenine phosphoribosyltransferase, gene apt (BT9727_4141), UniProt Q6HDB8, EC 2.4.2.7
  AMP + diphosphate = 5-phospho-alpha-D-ribose 1-diphosphate + adenine [RHEA:16609]
  Location: Cytoplasm
  Evidence for the pathway: by sequence model

Pathway: AMP biosynthesis via salvage pathway (purine metabolism) in Bacillus thuringiensis subsp. konkukian (strain 97-27).
